MNXR204452: reaction in the MetaNetX namespace

Reaction: UDP (MNXM1102128) + Core 2 (MNXM1563934) = UDP-N-acetyl-alpha-D-glucosamine (MNXM1104529) + T antigen (core 1) (MNXM1563875)
Not balanced or not checked.
Compounds:
- UDP (MNXM1102128; chebi:58223), C9H11N2O12P2, charge -3, SMILES O=C1C=CN([C@@H]2O[C@H](COP(=O)([O-])OP(=O)([O-])[O-])[C@@H](O)[C@H]2O)C(=O)N1
- Core 2 (MNXM1563934; vmhM:core2), C22H37N2O15*, charge 0, SMILES [*]C1O[C@H](CO[C@@H]2O[C@H](CO)[C@@H](O)[C@H](O)[C@H]2NC(C)=O)[C@H](O)[C@H](O[C@@H]2O[C@H](CO)[C@H](O)[C@H](O)[C@H]2O)[C@H]1NC(C)=O
- UDP-N-acetyl-alpha-D-glucosamine (MNXM1104529; chebi:57705), C17H25N3O17P2, charge -2, SMILES CC(=O)N[C@H]1[C@@H](OP(=O)([O-])OP(=O)([O-])OC[C@H]2O[C@@H](N3C=CC(=O)NC3=O)[C@H](O)[C@@H]2O)O[C@H](CO)[C@@H](O)[C@@H]1O
- T antigen (core 1) (MNXM1563875; vmhM:T_antigen), C14H24NO10*, charge 0, SMILES [*][C@H]1O[C@H](CO)[C@H](O)[C@H](O[C@@H]2O[C@H](CO)[C@H](O)[C@H](O)[C@H]2O)[C@H]1NC(C)=O

The same reaction in each source database:
- VMH CORE2GTg: T antigen (core 1) + UDP-N-acetyl-alpha-D-glucosamine(2-) => h + UDP + Core 2
